col14a1a (ZFIN:ZDB-GENE-030131-9889)
Organism: Danio rerio
Type: Gene Ontology causal activity model

Annotated activities:
- col14a1a acts causally upstream of or within basement membrane assembly [mutant phenotype: PMID 23325806]
Other statements:
- col14a1a (located in basement membrane) [direct assay: PMID 23325806]